tryptophan---tRNA ligase
EC 6.1.1.2
Class: Ligases > Forming carbon-oxygen bonds > Ligases forming aminoacyl-tRNA and related compounds
Systematic name: L-tryptophan:tRNATrp ligase (AMP-forming)
Also called: tryptophanyl-tRNA synthetase; L-tryptophan-tRNATrp ligase (AMP-forming); tryptophanyl-transfer ribonucleate synthetase; tryptophanyl-transfer ribonucleic acid synthetase; tryptophanyl-transfer RNA synthetase; tryptophanyl ribonucleic synthetase; tryptophanyl-transfer ribonucleic synthetase; tryptophanyl-tRNA synthase; tryptophan translase; TrpRS

[Reaction]
  ATP + L-tryptophan + tRNATrp = AMP + diphosphate + L-tryptophyl-tRNATrp

[Reactions in KEGG]
  ATP + L-Tryptophan + tRNA(Trp) <=> AMP + Diphosphate + L-Tryptophanyl-tRNA(Trp) (R03664)

[Substrates]
  ATP; L-tryptophan; tRNA(Trp)

[Products]
  AMP; diphosphate; L-tryptophyl-tRNATrp

[Pathways]
  Aminoacyl-tRNA biosynthesis (map00970)

[Orthologs]
  tryptophanyl-tRNA synthetase (WARS, trpS, K01867): human WARS2, WARS1; budding yeast MSW1, WRS1; Arabidopsis OVA4, AT3G04600; E. coli trpS

[History]
  EC 6.1.1.2 created 1961, modified 2002

[References]
  DAVIE EW et al. The isolation of a tryptophan-activating enzyme from pancreas. Arch Biochem Biophys 65:21-38 (1956) PMID:13373404
  Preddie EC. Tryptophanyl transfer ribonucleic acid synthetase from bovine pancreas. II. The chemically different subunits. J Biol Chem 244:3958-68 (1969) PMID:5805407
  WONG KK et al. Enzymic formation of ribonucleic acid-amino acid from synthetic aminoacyladenylate and ribonucleic acid. Biochim Biophys Acta 36:531-3 (1959) PMID:13845797
